Molecular signaling pathways in mGluR1-positive melanoma cells
Current State of Melanoma Therapy and Next Steps: Battling Therapeutic Resistance. Anna Fateeva, et al. Cancers (Basel). 2024 Apr;16(8). PMC11049326, F2

Molecular signaling pathways in mGluR1-positive melanoma cells. Some elements of the figure were created with BioRender

Candidate Homo sapiens genes, from OCR of the figure and alias matching: GRM1, SUCLG2, GNB1, GNB2, GNB3, GNB4, GNB5, SLC7A11, IGF1R, SRC, FGR, FYN, YES1, PRRT2, PRKCA, PRKCB, PRKCD, PRKCE, PRKCG, PRKCH, PRKCI, PRKCQ, PRKCZ, PRKD3, HSPG2, PLCE1, PLCZ1, PLCB1, PLCB2, PLCB3, PLCB4, PLCD1, PLCD3, PLCD4, PLCG1, PLCG2, PIK3CA, PIK3CB, PIK3CD, PIK3CG, PIK3R3, PIK3R4, PIK3R5, PIK3R6, PIK3R1, PIK3R2, KRAS, HRAS, NRAS, PDK1, PDK2, PDK3, PDK4, ZHX2, ARAF, BRAF, RAF1, AKT1, AKT2, AKT3, MAP2K7, MAP2K1, MAP2K2, HIF1A, EPHB2, MAPK1, MAPK3, VEGFA, VEGFB, VEGFC, VEGFD, PGF, CXCL8
